Text mining of the figure suggests these Homo sapiens genes: APOE, ALPL, LDLR, LPL
Text mining of the figure suggests these Mus musculus genes: Apoe, Alpl, Ldlr, Lpl, hl

Caption: Overview on the role of apolipoprotein E (APOE) in the three main pathways of plasma lipoprotein metabolism. In the exogenous pathway, chylomicrons (CM) are generated in the intestine from dietary fat and cholesterol and enter the systemic circulation, where they acquire APOE. CM are lipolyzed by lipoprotein lipase (LPL) and form CM remnants (CMR). Peripheral tissues, e.g., skeletal muscle and adipose tissue, take up released free fatty acids (FFA) and cholesterol. CMR undergo hepatic clearance after APOE-mediated binding to cell surface receptors, e.g., low density lipoprotein (LDL) receptor (LDLR) or LDLR-related protein (LRP) and heparan sulfate proteoglycan (HSPG) pathways. In the endogenous pathway, very low density lipoproteins (VLDL) are synthesized and secreted by the liver. LPL and hepatic lipase (HL) cause the release of FFA and the formation of VLDL remnants which can be cleared by the liver by APOE-mediated uptake (see above). Complete hydrolysis of VLDL results in the formation of LDL which lack APOE (LDL contain APOB-100 which mediates cellular uptake). The reverse cholesterol transport (RCT) enables excess cholesterol to be redirected from peripheral tissues to the liver via high density lipoproteins (HDL) that comprise APOE. APOE apolipoprotein E, CM chylomicron, CMR CM remnant, FFA free fatty acids, HDL high density lipoprotein, HL hepatic lipase, HSPG heparan sulfate proteoglycan, IDL intermediate density lipoprotein, LDL low density lipoprotein, LDLR LDL receptor, LPL lipoprotein lipase, LRP LDL receptor-related protein, RCT reverse cholesterol transport. Figure prepared according to [, , ]
Paper: APOE genotype and stress response - a mini review. Janina Dose, et al. Lipids Health Dis. 2016;15:121. PMC4960866, F1
Pathway figure: Overview on the role of apolipoprotein E (APOE) in the three main pathways of plasma lipoprotein metabolism
